ABF1 regulon
Arabidopsis thaliana, AGRIS AtRegNet

Regulator gene: AT1G49720, abscisic acid responsive element-binding factor 1

Targets (1):
- MYB46 (AT5G12870), myb domain protein 46: direct, Taylor-Teeples et al. 2014, PMID 25533953
